PathWhiz transport with no transporter recorded (Mus musculus)

PS(16:0/18:1(11Z)): Endoplasmic Reticulum Membrane => Mitochondrial Inner Membrane
PE(16:0/18:1(11Z)): Endoplasmic Reticulum Membrane <=> Mitochondrial Inner Membrane
PS(16:0/18:1(9Z)): Endoplasmic Reticulum Membrane => Mitochondrial Inner Membrane
PE(16:0/18:1(9Z)): Endoplasmic Reticulum Membrane <=> Mitochondrial Inner Membrane
PS(16:0/18:2(9Z,12Z)): Endoplasmic Reticulum Membrane => Mitochondrial Inner Membrane
PE(16:0/18:2(9Z,12Z)): Endoplasmic Reticulum Membrane <=> Mitochondrial Inner Membrane
PS(16:0/18:3(6Z,9Z,12Z)): Endoplasmic Reticulum Membrane => Mitochondrial Inner Membrane
PE(16:0/18:3(6Z,9Z,12Z)): Endoplasmic Reticulum Membrane <=> Mitochondrial Inner Membrane
PS(16:0/18:3(9Z,12Z,15Z)): Endoplasmic Reticulum Membrane => Mitochondrial Inner Membrane
PE(16:0/18:3(9Z,12Z,15Z)): Endoplasmic Reticulum Membrane <=> Mitochondrial Inner Membrane
PS(16:0/18:4(6Z,9Z,12Z,15Z)): Endoplasmic Reticulum Membrane => Mitochondrial Inner Membrane
PE(16:0/18:4(6Z,9Z,12Z,15Z)): Endoplasmic Reticulum Membrane <=> Mitochondrial Inner Membrane
PS(16:0/20:0): Endoplasmic Reticulum Membrane => Mitochondrial Inner Membrane
PE(16:0/20:0): Endoplasmic Reticulum Membrane <=> Mitochondrial Inner Membrane
PS(16:0/20:1(11Z)): Endoplasmic Reticulum Membrane => Mitochondrial Inner Membrane
PE(16:0/20:1(11Z)): Endoplasmic Reticulum Membrane <=> Mitochondrial Inner Membrane
PS(16:0/20:2(11Z,14Z)): Endoplasmic Reticulum Membrane => Mitochondrial Inner Membrane
PE(16:0/20:2(11Z,14Z)): Endoplasmic Reticulum Membrane <=> Mitochondrial Inner Membrane
PS(16:0/20:3(5Z,8Z,11Z)): Endoplasmic Reticulum Membrane => Mitochondrial Inner Membrane
PE(16:0/20:3(5Z,8Z,11Z)): Endoplasmic Reticulum Membrane <=> Mitochondrial Inner Membrane
PS(16:0/20:3(8Z,11Z,14Z)): Endoplasmic Reticulum Membrane => Mitochondrial Inner Membrane
PE(16:0/20:3(8Z,11Z,14Z)): Endoplasmic Reticulum Membrane <=> Mitochondrial Inner Membrane
PS(16:0/20:4(5Z,8Z,11Z,14Z)): Endoplasmic Reticulum Membrane => Mitochondrial Inner Membrane
PE(16:0/20:4(5Z,8Z,11Z,14Z)): Endoplasmic Reticulum Membrane <=> Mitochondrial Inner Membrane
PS(16:0/20:4(8Z,11Z,14Z,17Z)): Endoplasmic Reticulum Membrane => Mitochondrial Inner Membrane
PE(16:0/20:4(8Z,11Z,14Z,17Z)): Endoplasmic Reticulum Membrane <=> Mitochondrial Inner Membrane
PS(16:0/20:5(5Z,8Z,11Z,14Z,17Z)): Endoplasmic Reticulum Membrane => Mitochondrial Inner Membrane
PE(16:0/20:5(5Z,8Z,11Z,14Z,17Z)): Endoplasmic Reticulum Membrane <=> Mitochondrial Inner Membrane
PS(16:0/22:0): Endoplasmic Reticulum Membrane => Mitochondrial Inner Membrane
PE(16:0/22:0): Endoplasmic Reticulum Membrane <=> Mitochondrial Inner Membrane
PS(16:0/22:1(13Z)): Endoplasmic Reticulum Membrane => Mitochondrial Inner Membrane
PE(16:0/22:1(13Z)): Endoplasmic Reticulum Membrane <=> Mitochondrial Inner Membrane
PS(16:0/22:2(13Z,16Z)): Endoplasmic Reticulum Membrane => Mitochondrial Inner Membrane
PE(16:0/22:2(13Z,16Z)): Endoplasmic Reticulum Membrane <=> Mitochondrial Inner Membrane
PS(16:0/22:4(7Z,10Z,13Z,16Z)): Endoplasmic Reticulum Membrane => Mitochondrial Inner Membrane
PE(16:0/22:4(7Z,10Z,13Z,16Z)): Endoplasmic Reticulum Membrane <=> Mitochondrial Inner Membrane
PS(16:0/22:5(4Z,7Z,10Z,13Z,16Z)): Endoplasmic Reticulum Membrane => Mitochondrial Inner Membrane
PE(16:0/22:5(4Z,7Z,10Z,13Z,16Z)): Endoplasmic Reticulum Membrane <=> Mitochondrial Inner Membrane
PS(16:0/22:5(7Z,10Z,13Z,16Z,19Z)): Endoplasmic Reticulum Membrane => Mitochondrial Inner Membrane
PE(16:0/22:5(7Z,10Z,13Z,16Z,19Z)): Endoplasmic Reticulum Membrane <=> Mitochondrial Inner Membrane
PS(16:0/22:6(4Z,7Z,10Z,13Z,16Z,19Z)): Endoplasmic Reticulum Membrane => Mitochondrial Inner Membrane
PE(16:0/22:6(4Z,7Z,10Z,13Z,16Z,19Z)): Endoplasmic Reticulum Membrane <=> Mitochondrial Inner Membrane
PS(16:0/24:0): Endoplasmic Reticulum Membrane => Mitochondrial Inner Membrane
PE(16:0/24:0): Endoplasmic Reticulum Membrane <=> Mitochondrial Inner Membrane
PS(16:0/24:1(15Z)): Endoplasmic Reticulum Membrane => Mitochondrial Inner Membrane
PE(16:0/24:1(15Z)): Endoplasmic Reticulum Membrane <=> Mitochondrial Inner Membrane
PS(16:1(9Z)/16:1(9Z)): Endoplasmic Reticulum Membrane => Mitochondrial Inner Membrane
PE(16:1(9Z)/16:1(9Z)): Endoplasmic Reticulum Membrane <=> Mitochondrial Inner Membrane
PS(16:1(9Z)/18:0): Endoplasmic Reticulum Membrane => Mitochondrial Inner Membrane
PE(16:1(9Z)/18:0): Endoplasmic Reticulum Membrane <=> Mitochondrial Inner Membrane
PS(16:1(9Z)/18:1(11Z)): Endoplasmic Reticulum Membrane => Mitochondrial Inner Membrane
PE(16:1(9Z)/18:1(11Z)): Endoplasmic Reticulum Membrane <=> Mitochondrial Inner Membrane
PS(16:1(9Z)/18:1(9Z)): Endoplasmic Reticulum Membrane => Mitochondrial Inner Membrane
PE(16:1(9Z)/18:1(9Z)): Endoplasmic Reticulum Membrane <=> Mitochondrial Inner Membrane
PS(16:1(9Z)/18:2(9Z,12Z)): Endoplasmic Reticulum Membrane => Mitochondrial Inner Membrane
PE(16:1(9Z)/18:2(9Z,12Z)): Endoplasmic Reticulum Membrane <=> Mitochondrial Inner Membrane
PS(16:1(9Z)/18:3(6Z,9Z,12Z)): Endoplasmic Reticulum Membrane => Mitochondrial Inner Membrane
PE(16:1(9Z)/18:3(6Z,9Z,12Z)): Endoplasmic Reticulum Membrane <=> Mitochondrial Inner Membrane
PS(16:1(9Z)/18:3(9Z,12Z,15Z)): Endoplasmic Reticulum Membrane => Mitochondrial Inner Membrane
PE(16:1(9Z)/18:3(9Z,12Z,15Z)): Endoplasmic Reticulum Membrane <=> Mitochondrial Inner Membrane
PS(16:1(9Z)/18:4(6Z,9Z,12Z,15Z)): Endoplasmic Reticulum Membrane => Mitochondrial Inner Membrane
PE(16:1(9Z)/18:4(6Z,9Z,12Z,15Z)): Endoplasmic Reticulum Membrane <=> Mitochondrial Inner Membrane
PS(16:1(9Z)/20:0): Endoplasmic Reticulum Membrane => Mitochondrial Inner Membrane
PE(16:1(9Z)/20:0): Endoplasmic Reticulum Membrane <=> Mitochondrial Inner Membrane
PS(16:1(9Z)/20:1(11Z)): Endoplasmic Reticulum Membrane => Mitochondrial Inner Membrane
PE(16:1(9Z)/20:1(11Z)): Endoplasmic Reticulum Membrane <=> Mitochondrial Inner Membrane
PS(16:1(9Z)/20:2(11Z,14Z)): Endoplasmic Reticulum Membrane => Mitochondrial Inner Membrane
PE(16:1(9Z)/20:2(11Z,14Z)): Endoplasmic Reticulum Membrane <=> Mitochondrial Inner Membrane
PS(16:1(9Z)/20:3(5Z,8Z,11Z)): Endoplasmic Reticulum Membrane => Mitochondrial Inner Membrane
PE(16:1(9Z)/20:3(5Z,8Z,11Z)): Endoplasmic Reticulum Membrane <=> Mitochondrial Inner Membrane
PS(16:1(9Z)/20:3(8Z,11Z,14Z)): Endoplasmic Reticulum Membrane => Mitochondrial Inner Membrane
PE(16:1(9Z)/20:3(8Z,11Z,14Z)): Endoplasmic Reticulum Membrane <=> Mitochondrial Inner Membrane
PS(16:1(9Z)/20:4(5Z,8Z,11Z,14Z)): Endoplasmic Reticulum Membrane => Mitochondrial Inner Membrane
PE(16:1(9Z)/20:4(5Z,8Z,11Z,14Z)): Endoplasmic Reticulum Membrane <=> Mitochondrial Inner Membrane
PS(16:1(9Z)/20:4(8Z,11Z,14Z,17Z)): Endoplasmic Reticulum Membrane => Mitochondrial Inner Membrane
PE(16:1(9Z)/20:4(8Z,11Z,14Z,17Z)): Endoplasmic Reticulum Membrane <=> Mitochondrial Inner Membrane
PS(16:1(9Z)/20:5(5Z,8Z,11Z,14Z,17Z)): Endoplasmic Reticulum Membrane => Mitochondrial Inner Membrane
PE(16:1(9Z)/20:5(5Z,8Z,11Z,14Z,17Z)): Endoplasmic Reticulum Membrane <=> Mitochondrial Inner Membrane
PS(16:1(9Z)/22:0): Endoplasmic Reticulum Membrane => Mitochondrial Inner Membrane
PE(16:1(9Z)/22:0): Endoplasmic Reticulum Membrane <=> Mitochondrial Inner Membrane
PS(16:1(9Z)/22:1(13Z)): Endoplasmic Reticulum Membrane => Mitochondrial Inner Membrane
PE(16:1(9Z)/22:1(13Z)): Endoplasmic Reticulum Membrane <=> Mitochondrial Inner Membrane
PS(16:1(9Z)/22:2(13Z,16Z)): Endoplasmic Reticulum Membrane => Mitochondrial Inner Membrane
PE(16:1(9Z)/22:2(13Z,16Z)): Endoplasmic Reticulum Membrane <=> Mitochondrial Inner Membrane
PS(16:1(9Z)/22:4(7Z,10Z,13Z,16Z)): Endoplasmic Reticulum Membrane => Mitochondrial Inner Membrane
PE(16:1(9Z)/22:4(7Z,10Z,13Z,16Z)): Endoplasmic Reticulum Membrane <=> Mitochondrial Inner Membrane
PS(16:1(9Z)/22:5(4Z,7Z,10Z,13Z,16Z)): Endoplasmic Reticulum Membrane => Mitochondrial Inner Membrane
PE(16:1(9Z)/22:5(4Z,7Z,10Z,13Z,16Z)): Endoplasmic Reticulum Membrane <=> Mitochondrial Inner Membrane
PS(16:1(9Z)/22:5(7Z,10Z,13Z,16Z,19Z)): Endoplasmic Reticulum Membrane => Mitochondrial Inner Membrane
PE(16:1(9Z)/22:5(7Z,10Z,13Z,16Z,19Z)): Endoplasmic Reticulum Membrane <=> Mitochondrial Inner Membrane
PS(16:1(9Z)/22:6(4Z,7Z,10Z,13Z,16Z,19Z)): Endoplasmic Reticulum Membrane => Mitochondrial Inner Membrane
PE(16:1(9Z)/22:6(4Z,7Z,10Z,13Z,16Z,19Z)): Endoplasmic Reticulum Membrane <=> Mitochondrial Inner Membrane
PS(16:1(9Z)/24:0): Endoplasmic Reticulum Membrane => Mitochondrial Inner Membrane
PE(16:1(9Z)/24:0): Endoplasmic Reticulum Membrane <=> Mitochondrial Inner Membrane
PS(16:1(9Z)/24:1(15Z)): Endoplasmic Reticulum Membrane => Mitochondrial Inner Membrane
PE(16:1(9Z)/24:1(15Z)): Endoplasmic Reticulum Membrane <=> Mitochondrial Inner Membrane
PS(18:0/18:0): Endoplasmic Reticulum Membrane => Mitochondrial Inner Membrane
PE(18:0/18:0): Endoplasmic Reticulum Membrane <=> Mitochondrial Inner Membrane
PS(18:0/18:1(11Z)): Endoplasmic Reticulum Membrane => Mitochondrial Inner Membrane